Futibatinib Drug Metabolism (SMP0130802)

Organism: Homo sapiens
Category: Metabolite Pathway / Metabolic

Summary:
Futibatinib is a drug that is not metabolized by the human body as determined by current research and biotransformer analysis. Futibatinib passes through the liver and is then excreted from the body mainly through the kidney.

Proteins:
Solute carrier organic anion transporter family member 1B1 (SLCO1B1, Q9Y6L6)

Compounds and other labels in the diagram:
Liver

References:
PMID 29126136, PMID 10358072, PMID 10601278, PMID 10644574